A KEGG ortholog group

Functional classification
  KEGG Orthology (KO) > Not Included in Pathway or Brite > Unclassified: signaling and cellular processes > Cell growth

Name of this ortholog: forespore regulator of the sigma-K checkpoint
KEGG ortholog K06318
Symbol: bofC

Genes in model organisms
  Bacillus subtilis subsp. subtilis 168: bofC

References
  Gomez M and Cutting SM. BofC encodes a putative forespore regulator of the Bacillus subtilis sigma K checkpoint. Microbiology 143 ( Pt 1):157-70 (1997) PMID:9025289
